Organism: Homo sapiens
Source: CORUM
Cell line: HEK-293 cells
Purification: coimmunoprecipitation
Reference: PMID 16914520

Subunits (2):
- ADRB1 (adrenoceptor beta 1): Beta-1 adrenergic receptor
- YWHAE (tyrosine 3-monooxygenase/tryptophan 5-monooxygenase activation protein epsilon): 14-3-3 protein epsilon

Complex: ADRB1-YWHAE complex
PKA-dependent phosphorylation of the beta1-adrenergic receptor (beta1AR) promotes its association with 14-3-3epsilon proteins, which disrupts the interaction between ether-a-go-go-related gene (HERG) potassium channel (Kv11.1) and 14-3-3epsilon and contributes to the adrenergic modulation of Kv11.1 channel activity. The association between beta1AR and 14-3-3epsilon is increased by agonist stimulation (PMID: 16914520).
Functions: G protein-coupled receptor signaling pathway; adrenergic receptor signaling pathway; cardiac muscle cell membrane repolarization; regulation of potassium ion transmembrane transport
